MNXR118046: reaction in the MetaNetX namespace

Reaction: hnu + a rhodopsin Rh1 = a metarhodopsin Rh1
Not balanced or not checked.

The same reaction in each source database:
- MetaCyc RXN-13362: a rhodopsin Rh1 + hν => a metarhodopsin Rh1
